Relations of Homo sapiens HIF1A-AS2 in Comparative Toxicogenomics Database, through Pathway Commons

HIF1A-AS2 is affected by 17beta-estradiol [PMID 31614463]; 4,4'-sulfonyldiphenol [PMID 33476716]; Lactic Acid [PMID 30851411]; aristolochic acid A [PMID 33212167]; bisphenol F [PMID 33476716]; cisplatin [PMID 27392435].